gly-L-asn (cpd29690) in ModelSEED biochemistry

formula C6H11N3O4, charge 0

Formed in:
- H2O [inside] + ATP [inside] + gly-L-asn [outside] => ADP [inside] + Phosphate [inside] + H+ [inside] + gly-L-asn [inside] (rxn30276)
- gly-L-asn [inside] <=> gly-L-asn [outside] (rxn30277)
Consumed in:
- H2O + gly-L-asn <=> Glycine + L-Asparagine (rxn30245)